DNAL4: innate immunity interactions
Curated in InnateDB. Organism: Homo sapiens.

LMNA interacts with DNAL4 (physical association; DNAL4 dna). chromatin immunoprecipitation assay, fibroblast of dermis, dermis, PMID 24782521